# 1-nitro-7-glutathionyl-8-hydroxy-7,8-dihydronaphthalene glutathione-lyase (epoxide-forming)
KEGG reaction R07024

## Equation
1-Nitronaphthalene-7,8-oxide + Glutathione <=> 1-Nitro-7-glutathionyl-8-hydroxy-7,8-dihydronaphthalene

## Compounds
  Glutathione (C00051, C10H17N3O6S)
  1-Nitronaphthalene-7,8-oxide (C14802, C10H7NO3)
  1-Nitro-7-glutathionyl-8-hydroxy-7,8-dihydronaphthalene (C14804, C20H24N4O9S)

## Substrate-product pairs
  Glutathione / 1-Nitro-7-glutathionyl-8-hydroxy-7,8-dihydronaphthalene (RC01704)
  1-Nitronaphthalene-7,8-oxide / 1-Nitro-7-glutathionyl-8-hydroxy-7,8-dihydronaphthalene (RC01758)

## Pathways
  Metabolism of xenobiotics by cytochrome P450 (map00980)

## Enzymes
  glutathione transferase (EC 2.5.1.18)

## Orthologs
  glutathione S-transferase (GST, gst, K00799): human GSTO2, GSTA5, GSTT4, GSTA1, GSTA2, GSTA3, GSTA4, GSTM1, GSTM2, GSTM3, GSTM4, GSTM5, GSTP1, GSTT1, GSTT2, MGST1, MGST2, MGST3, GSTT2B, GSTO1; budding yeast GTT1, URE2; Arabidopsis GSTF7, GSTF6, GSTF5, GSTF4, GSTU18, ERD9, GSTU24, GSTU25, GSTU26, GSTU13, GSTU14, GSTF14, GSTU28, GSTU15, GSTU16, AT1G65820, GSTU12, GSTU11, GSTU10, GSTU23, GSTU22, GSTU21, GSTU20, GSTU19, GSTF3, GSTU7, GSTU6, GSTU5, GSTU4, GSTU3, GSTU2, GSTU1, GSTF9, GSTF10, GSTF8, GSTF11, GSTU8, GSTU27, GSTL2, ATGSTF13, GSTF2, GSTL1, GSTL3, GSTF12, GSTT1, GSTT3, GSTT2, GSTU9; E. coli gstB, gstA, yfcF
  prostaglandin-H2 D-isomerase / glutathione transferase (HPGDS, K04097): human HPGDS
  glutathione S-transferase kappa 1 (GSTK1, K13299): human GSTK1
  glutathione S-transferase P (GSTP, K23790): human GSTP1

## Comment
  glutathione S-transferase
